RHEA:30539: (R)-carnitinyl-CoA = (S)-carnitinyl-CoA

Participants:
- (R)-carnitinyl-CoA [(R)-carnitinyl-CoA(3−)]: CHEBI:60932; formula C28H46N8O18P3S, charge -3; SMILES CC(C)(COP(=O)([O-])OP(=O)([O-])OC[C@H]1O[C@@H](n2cnc3c(N)ncnc32)[C@H](O)[C@@H]1OP(=O)([O-])[O-])[C@@H](O)C(=O)NCCC(=O)NCCSC(=O)C[C@@H](O)C[N+](C)(C)C
- (S)-carnitinyl-CoA [(S)-carnitinyl-CoA(3−)]: CHEBI:62047; formula C28H46N8O18P3S, charge -3; SMILES CC(C)(COP(=O)([O-])OP(=O)([O-])OC[C@H]1O[C@@H](n2cnc3c(N)ncnc32)[C@H](O)[C@@H]1OP(=O)([O-])[O-])[C@@H](O)C(=O)NCCC(=O)NCCSC(=O)C[C@H](O)C[N+](C)(C)C
Reaction SMILES (left to right): CC(C)(COP(=O)([O-])OP(=O)([O-])OC[C@H]1O[C@@H](N2C=NC3=C2N=CN=C3N)[C@H](O)[C@@H]1OP(=O)([O-])[O-])[C@@H](O)C(=O)NCCC(=O)NCCSC(=O)C[C@@H](O)C[N+](C)(C)C>>CC(C)(COP(=O)([O-])OP(=O)([O-])OC[C@H]1O[C@@H](N2C=NC3=C2N=CN=C3N)[C@H](O)[C@@H]1OP(=O)([O-])[O-])[C@@H](O)C(=O)NCCC(=O)NCCSC(=O)C[C@H](O)C[N+](C)(C)C
Status: approved, chemically balanced.
Cross-references: MetaCyc CARNCOARACE-RXN
